A compound

## Properties
  Formula: C10H16O2
  Exact mass: 168.1150
  Mol weight: 168.23

## Reactions
  (1S,4R)-Iso-dihydrocarvone + NADPH + Oxygen + H+ <=> this compound + NADP+ + H2O (R06388, EC 1.14.13.105)
  this compound + H2O <=> (5R)-6-Hydroxy-5-isopropenyl-2-methylhexanoate (R06391, EC 3.1.1.83)

## Pathways
  Limonene and pinene degradation (map00903)

Name of this compound: (3S,6R)-6-Isopropenyl-3-methyl-2-oxo-oxepanone
KEGG compound C11403

## Cross-references
  PubChem: 13577
  NIKKAJI: J2.490.914J
